SLC18A3 (Homo sapiens): relations recorded in Comparative Toxicogenomics Database
Gene-to-gene relations here were derived automatically, often by joining two papers through a shared chemical. They need not mean that one gene acts on the other.

SLC18A3 has its expression controlled by ESR2 [PMID 19059307].
SLC18A3 is affected by CGP 52608 [PMID 28238834]; benzo[a]pyrene [PMID 27901495]; raloxifene hydrochloride [PMID 19059307]; tamoxifen [PMID 19059307]; testosterone [PMID 33359661]; triclosan [PMID 30510588]; valproic acid [PMID 25979313].
SLC18A3 is in a complex with RORA.